EC 1.23.5.1: violaxanthin de-epoxidase (BRENDA) (part 2 of 3)
Reaction: antheraxanthin + L-ascorbate = zeaxanthin + L-dehydroascorbate + H2O

Expression:
- the expression levels of cucumber violaxanthin de-epoxidase (CsVDE) can be regulated by high light, drought and cold stresses, response of the CsVDE promoter to high light and to normal light; Cucumis sativus [Li 2015]
- down-regulated (activities of GUS driven by the CsVDE promoter fragments are increased when plants are exposed to high light for 4 h, but decreased by 8 h illumination. The high light responsive elements are defined in two positions. The normal-level light-responsive elements are also found in different regions); Cucumis sativus [Li 2015]
- down-regulated (chilling conditions reduce the activity of the enzyme); Arabidopsis thaliana [Chen 2012]
- up-regulated (CsVDE is quickly induced by cold and drought stress); Cucumis sativus [Li 2013]
- up-regulated (VDE activity increases in greenhouse (0.15-2 mM/m2/s), shade (0.6-0.8 mN/m2/s) and sun (1.2-2.2 mM/m2/s) grown plants after one day of sun exposure as compared to prior to transfer to direct sunlight); Oryza sativa [Vaz 2009]
- up-regulated (activities of GUS driven by the CsVDE promoter fragments are increased when plants are exposed to high light for 4 h, but decreased by 8 h illumination. The high light responsive elements are defined in two positions. The normal-level light-responsive elements are also found in different regions); Cucumis sativus [Li 2015]
- up-regulated (enzyme activation is triggered by a pH reduction in the thylakoids lumen occurring under saturating light); Arabidopsis thaliana [Fufezan 2012]
- up-regulated (expression is pregulated under high light conditions); Phyllostachys edulis [Gao 2013]
- up-regulated (the expression of AhVDE is obviously upregulated by 4°C, 40°C and high light, NaCl, and abscisic acid. De-epoxidation ratio of the xanthophylls cycle pigments in transgenic tobacco is significantly increased during heat and high light stress); Arachis hypogaea [Yang 2015]

Localisation:
- no expression in the cytoplasm or cell membrane of cucumber cotyledon protoplasts; Cucumis sativus [Li 2013]
- chloroplast; Lactuca sativa, Spinacia oleracea, Triticum aestivum, Arabidopsis thaliana, Cucumis sativus, Phyllostachys edulis, Arachis hypogaea [Yamamoto 1978, Rockholm 1996, Hager 1994, Goss 2005, Yamamoto 2006, Li 2013, Chen 2014, Gao 2013, Simionato 2015, Hallin 2015, Yang 2015]
- chloroplast thylakoid; Spinacia oleracea [Grouneva 2006]
- chloroplast thylakoid lumen; Spinacia oleracea [Hallin 2016]
- cytoplasm; Cucumis sativus [Li 2013]
- membrane; Cucumis sativus [Li 2013]
- thylakoid; Spinacia oleracea, Solanum lycopersicum, Pisum sativum, Triticum aestivum, Arabidopsis thaliana [Kawano 2000, Wehner 2004, Grotz 1999, Havir 1997, Jahns 1999, Vieler 2008, Goss 2008, Latowski 2012, Fufezan 2012, Chen 2012]
- thylakoid (a water soluble lumenal enzyme, change in enzyme conformation is accompanied by the functional binding of the enzymes to the thylakoid membrane, where the substrate violaxanthin is located); Triticum aestivum [Latowski 2012]
- thylakoid (lumen); Arabidopsis thaliana [Hieber 2002, Fufezan 2012]
- thylakoid (lumen, the soluble luminal protein VDE to attach to the thylakoid membrane); Cucumis sativus [Li 2013]
- thylakoid (regulation of the violaxanthin de-epoxidase involves a conformational change at low lumenal pH, followed by binding of the enzyme to the thylakoid membrane. Protonation of His at low pH induces the conformational change of the enzyme, and hence indirectly regulates binding of the enzyme to the thylakoid membrane); Triticum aestivum, Spinacia oleracea [Gisselsson 2004]
- thylakoid (the enzyme is mobile within the thylakoid lumen at neutral pH values which occur under in-vivo conditions in the dark. However, upon strong illumination, when the lumen pH drops below pH 6.5 due to formation of a proton gradient, the properties of the de-epoxidase are altered and the enzyme becomes tightly bound to the membrane thus gaining access to its substrate); Spinacia oleracea [Hager 1994]
- thylakoid lumen; Arabidopsis thaliana [Simionato 2015]
- thylakoid membrane; Spinacia oleracea, Nicotiana tabacum, Mantoniella squamata, Oryza sativa, Arabidopsis thaliana [Kuwabara 1999, Bugos 1999, Goss 2003, Vaz 2009, Saga 2010, Schaller 2012]
- thylakoid membrane (violaxanthin de-epoxidation most probably takes place inside MGDG-rich domains of the thylakoid membrane); Triticum aestivum [Latowski 2000]

Source tissue:
- AhVDE-expressing patterns, RT-PCR expression analysis; Arachis hypogaea [Yang 2015]
- no protein detectable in root; Phyllostachys edulis [Gao 2013]
- the CsVDE promoter is green tissue-specific, quantitative expression analysis; Cucumis sativus [Li 2015]
- kernel (expression pattern of ZmVDE1 during maize kernel development. ZmVDE1 is mainly expressed in the late stages of the embryo, endosperm and whole seed); Zea mays subsp. mays [Xu 2016]
- leaf; Triticum aestivum, Spinacia oleracea, Lactuca sativa, Pisum sativum, Solanum lycopersicum, Prunus armeniaca, Lemna trisulca, Cucumis sativus, Arabidopsis thaliana, Arachis hypogaea [Latowski 2000, Latowski 2004, Arvidsson 1996, Rockholm 1996, Havir 1997, Hager 1994, Jahns 1999, Frommolt 2001, Goss 2005, Latowski 2005, Grouneva 2006, Vieler 2008, Latwoski 2007, Goss 2008, Schaller 2012, Li 2013, Simionato 2015, Li 2015, Hallin 2015, Hallin 2016, Yang 2015]
- leaf (grown under high light); Nicotiana tabacum [Bugos 1999]
- leaf (highest protein accumulation level); Phyllostachys edulis [Gao 2013]
- plant; Oryza sativa [Vaz 2009]
- seed; Zea mays subsp. mays [Xu 2016]
- stem; Phyllostachys edulis [Gao 2013]

Post-translational modification:
- proteolytic modification (deduced amino acid sequence consists of a mature protein and a transit peptide of 103 amino acids); Phyllostachys edulis [Gao 2013]

Variants:
- enzyme downregulation by anti-sense expression of CsVDE in Arabidopsis thaliana showing reduced enzyme activity under high light stress; Cucumis sativus [Li 2013]
- quantitative assay of 5' deletions of the CsVDE promoter in transgenic Arabidopsis thaliana; Cucumis sativus [Li 2015]
- the sense peanut AhVDE and Nicotiana tabacum cv. NC89 RNAi-NtVDE are introduced into tobacco plants; Arachis hypogaea [Yang 2015]
- C09S (site-directed mutagenesisthe mutant shows slightly decreased activity compared to the wild-type enzyme); Spinacia oleracea [Hallin 2015]
- C118A (site-directed mutagenesis, inactive mutant); Arabidopsis thaliana [Simionato 2015]
- C118S (site-directed mutagenesis, almost inactive mutant); Spinacia oleracea [Hallin 2015]
- C14A (site-directed mutagenesis, inactive mutant); Arabidopsis thaliana [Simionato 2015]
- C14S (site-directed mutagenesis, almost inactive mutant); Spinacia oleracea [Hallin 2015]
- C21A (site-directed mutagenesis, almost inactive mutant); Arabidopsis thaliana [Simionato 2015]
- C21S (site-directed mutagenesis, almost inactive mutant); Spinacia oleracea [Hallin 2015]
- C248S (site-directed mutagenesis, the mutant shows over 95% reduced activity compared to the wild-type enzyme); Spinacia oleracea [Hallin 2015]
- C249A (site-directed mutagenesis, inactive mutant); Arabidopsis thaliana [Simionato 2015]
- C27A (site-directed mutagenesis, inactive mutant); Arabidopsis thaliana [Simionato 2015]
- C27S (site-directed mutagenesis, the mutant shows about 70% reduced activity compared to the wild-type enzyme); Spinacia oleracea [Hallin 2015]
- C33A (site-directed mutagenesis, inactive mutant); Arabidopsis thaliana [Simionato 2015]
- C33S (site-directed mutagenesis, the mutant shows about 90% reduced activity compared to the wild-type enzyme); Spinacia oleracea [Hallin 2015]
- C37A (site-directed mutagenesis, inactive mutant); Arabidopsis thaliana [Simionato 2015]
- C37S (site-directed mutagenesis, the mutant shows about 50% reduced activity compared to the wild-type enzyme); Spinacia oleracea [Hallin 2015]
- C46A (site-directed mutagenesis, inactive mutant); Arabidopsis thaliana [Simionato 2015]
- C46S (site-directed mutagenesis, the mutant shows about 45% reduced activity compared to the wild-type enzyme); Spinacia oleracea [Hallin 2015]
- C50A (site-directed mutagenesis, the mutant shows 96.5% reduced activity compared to the wild-type enzyme); Arabidopsis thaliana [Simionato 2015]
- C50S (site-directed mutagenesis, the mutant shows 90% reduced activity compared to the wild-type enzyme); Spinacia oleracea [Hallin 2015]
- C65A (site-directed mutagenesis, the mutant shows 95.3% reduced activity compared to the wild-type enzyme); Arabidopsis thaliana [Simionato 2015]
- C65S (site-directed mutagenesis, the mutant shows 85% reduced activity compared to the wild-type enzyme); Spinacia oleracea [Hallin 2015]
- C72A (site-directed mutagenesis, almost inactive mutant); Arabidopsis thaliana [Simionato 2015]
- C72S (site-directed mutagenesis, the mutant shows over 95% reduced activity compared to the wild-type enzyme); Spinacia oleracea [Hallin 2015]
- C7A (site-directed mutagenesis, the mutant shows 14.8% reduced activity compared to the wild-type enzyme); Arabidopsis thaliana [Simionato 2015]
- C7S (site-directed mutagenesis, the mutant shows 2fold increased activity compared to the wild-type enzyme); Spinacia oleracea [Hallin 2015]
- C9A (site-directed mutagenesis, inactive mutant); Arabidopsis thaliana [Simionato 2015]
- D114A (inactive); Arabidopsis thaliana [Saga 2010]
- D114N (inactive); Arabidopsis thaliana [Saga 2010]
- D117A (site-directed mutagenesis, the mutant shows 60% reduced activity compared to the wild-type enzyme); Arabidopsis thaliana [Fufezan 2012]
- D117A (the mutant shows 40% of wild type activity); Arabidopsis thaliana [Fufezan 2012]
- D177A (inactive); Arabidopsis thaliana [Saga 2010]
- D177N (inactive); Arabidopsis thaliana [Saga 2010]
- D178A (the mutant shows 56% activity compared to the wild type enzyme); Arabidopsis thaliana [Saga 2010]
- D206I (site-directed mutagenesis, the mutant shows 56% reduced activity compared to the wild-type enzyme); Arabidopsis thaliana [Fufezan 2012]
- D206I (the mutant shows 44% of wild type activity); Arabidopsis thaliana [Fufezan 2012]
- D86A (site-directed mutagenesis, the mutant shows 19% reduced activity compared to the wild-type enzyme); Arabidopsis thaliana [Fufezan 2012]
- D86A (the mutant shows 86% of wild type activity); Arabidopsis thaliana [Fufezan 2012]
- D98L (site-directed mutagenesis, the mutant shows 41% reduced activity compared to the wild-type enzyme); Arabidopsis thaliana [Fufezan 2012]
- D98L (the mutant shows 59% of wild type activity); Arabidopsis thaliana [Fufezan 2012]
- D98L/D117A (site-directed mutagenesis, the mutant shows 59% reduced activity compared to the wild-type enzyme); Arabidopsis thaliana [Fufezan 2012]
- D98L/D117A (the mutant shows 41% of wild type activity); Arabidopsis thaliana [Fufezan 2012]
- D98L/D117A/D206I (site-directed mutagenesis, the mutant shows 84% reduced activity compared to the wild-type enzyme); Arabidopsis thaliana [Fufezan 2012]
- D98L/D117A/D206I (the mutant shows 16% of wild type activity); Arabidopsis thaliana [Fufezan 2012]
- D98L/D117A/D206I/H168A (site-directed mutagenesis, the mutant shows 94% reduced activity compared to the wild-type enzyme); Arabidopsis thaliana [Fufezan 2012]
- D98L/D117A/D206I/H168A (the mutant shows 6% of wild type activity); Arabidopsis thaliana [Fufezan 2012]
- DELTA1-4 (removal of 4 amino acids from the N-terminal region abolishes all violaxanthin de-epoxidase activity); Arabidopsis thaliana [Hieber 2002]
- DELTA258-349 (71 C-terminal amino acid can be removed without affecting activity); Arabidopsis thaliana [Hieber 2002]
- F123A (the mutant shows 34% activity compared to the wild type enzyme); Arabidopsis thaliana [Saga 2010]
- F155A (the mutant shows 5% activity compared to the wild type enzyme); Arabidopsis thaliana [Saga 2010]
- H121A (the mutant shows 5% activity compared to the wild type enzyme); Arabidopsis thaliana [Saga 2010]
- H121A/H124A (considerably lower pH dependence for binding than wild-type, cooperativity value around 2 compared to wild-type value of 3.7. Km-value for ascorbate is 3.2 mM compared to 1.9 mM for wild-type enzyme); Spinacia oleracea [Gisselsson 2004]
- H121R/H124R inactive mutant enzyme; Spinacia oleracea [Emanuelsson 2003]
- H124R (considerably lower pH dependence for binding than wild-type, cooperativity value around 2 compared to wild-type value of 3.7. Km-value for ascorbate is 2.1 mM compared to 1.9 mM for wild-type enzyme); Spinacia oleracea [Gisselsson 2004]
- H124R (considerably lower pH dependence for binding than wild-type, cooperativity value around 2 compared to wild-type value of 3.7.Km-value for ascorbate is 1.5 mM compared to 1.9 mM for wild-type enzyme); Spinacia oleracea [Gisselsson 2004]
- H134A (considerably lower pH dependence for binding than wild-type, cooperativity value around 2 compared to wild-type value of 3.7); Spinacia oleracea [Gisselsson 2004]
- H167A/H173A (considerably lower pH dependence for binding than wild-type, cooperativity value of 1.6 compared to wild-type value of 3.7. Km-value for ascorbate is 8.3 mM compared to 1.9 mM for wild-type enzyme); Spinacia oleracea [Gisselsson 2004]
- H167R/H173R (considerably lower pH dependence for binding than wild-type, cooperativity value around 2 compared to wild-type value of 3.7. Km-value for ascorbate is 6.3 mM compared to 1.9 mM for wild-type enzyme); Spinacia oleracea [Gisselsson 2004]
- H168A (site-directed mutagenesis, the mutant shows 80% reduced activity compared to the wild-type enzyme); Arabidopsis thaliana [Fufezan 2012]
- H168A (the mutant shows 20% of wild type activity); Arabidopsis thaliana [Fufezan 2012]
- N167A (the mutant shows 121% activity compared to the wild type enzyme); Arabidopsis thaliana [Saga 2010]
- Q119A (the mutant shows 32% activity compared to the wild type enzyme); Arabidopsis thaliana [Saga 2010]
- Q153A (the mutant shows 75% activity compared to the wild type enzyme); Arabidopsis thaliana [Saga 2010]
- Q153E (the mutant shows 60% activity compared to the wild type enzyme); Arabidopsis thaliana [Saga 2010]
- Q153L (the mutant shows 30% activity compared to the wild type enzyme); Arabidopsis thaliana [Saga 2010]
- T245A (the mutant shows 82% activity compared to the wild type enzyme); Arabidopsis thaliana [Saga 2010]
- the C-terminally truncated VDE does not show such an oligomerization, is relatively more active at higher pH, but does not alter the KM for ascorbate; Spinacia oleracea [Hallin 2016]
- V65I (naturally occuring mutation with no change in charge or hydrophobicity); Zea mays subsp. mays [Xu 2016]
- W179A (the mutant shows less than 2% activity compared to the wild type enzyme); Arabidopsis thaliana [Saga 2010]
- W179N (the mutant shows less than 2% activity compared to the wild type enzyme); Arabidopsis thaliana [Saga 2010]
- Y175F (the mutant shows 62% activity compared to the wild type enzyme); Arabidopsis thaliana [Saga 2010]
- Y198F (inactive); Arabidopsis thaliana [Saga 2010]
- Y214F (the mutant shows less than 2% activity compared to the wild type enzyme); Arabidopsis thaliana [Saga 2010]

Subunits:
- enzyme VDE consists of a cysteine-rich N-terminal domain, a lipocalin-like domain and a negatively charged C-terminal domain. A disulphide pattern in VDE of C9-C27, C14-C21, C33-C50, C37-C46, C65-C72 and C118-C284 is obtained after digestion of VDE with thermolysin followed by mass spectroscopy analysis of reduced versus non-reduced samples. Reduction of the disulfides results in loss of a rigid structure and a decrease in thermal stability of 15°C. Peptide mapping, mass spectroscopy, overview; Spinacia oleracea [Hallin 2015]
- x * 39600, calculated, mature protein; Phyllostachys edulis [Gao 2013]
- x * 43000, SDS-PAGE; Lactuca sativa [Rockholm 1996]
- x * 53000, recombinant enzyme, SDS-PAGE; Arachis hypogaea [Yang 2015]
- monomer (1 * 43300, SDS-PAGE); Spinacia oleracea [Havir 1997]
- More enzyme VDE consists of three domains with the central lipocalin-like domain. VDE enzyme activity is possible without the C-terminal domain but not without the N-terminal domain. The N-terminal domain shows no VDE activity by itself, but when separately expressed domains are mixed, VDE activity is possible. Presence of alpha-helical structure in both the N- and C-terminal domains; Spinacia oleracea [Hallin 2016]
- x * 43000, recombinant wild-type enzyme, SDS-PAGE; Spinacia oleracea [Hallin 2016]

Molecular weight:
- 39600 Da (x * 39600, calculated, mature protein); Phyllostachys edulis [Gao 2013]
- 43000 Da; Spinacia oleracea [Arvidsson 1996]
- 43000 Da (x * 43000, SDS-PAGE); Lactuca sativa [Rockholm 1996]
- 43300 Da (1 * 43300, SDS-PAGE); Spinacia oleracea [Havir 1997]
- 45800 Da (gel filtration); Spinacia oleracea [Havir 1997]
- 60000 gel filtration; Lactuca sativa [Yamamoto 1978]

pH optimum:
- 5-5.2 (irrespective of the presence of high or low ascorbate concentrations); Spinacia oleracea [Grouneva 2006]
- 5.2; Lactuca sativa, Spinacia oleracea, Triticum aestivum [Rockholm 1996, Havir 1997, Goss 2005, Goss 2008]
- 5.2 (assay at); Mantoniella squamata [Schaller 2012]
- 7.9 (assay at); Arabidopsis thaliana [Simionato 2015]

pH range:
- dicyclohexylcarbodiimide alters the pH dependence of violaxanthin de-epoxidation; Pisum sativum [Jahns 1999]

Temperature optimum:
- 22 assay at; Spinacia oleracea [Hallin 2016]
- 25 °C (assay at); Mantoniella squamata, Arabidopsis thaliana [Schaller 2012, Simionato 2015]

pI:
- 4.5 (calculated); Phyllostachys edulis [Gao 2013]
- 4.95 (isoelectric focusing); Spinacia oleracea [Havir 1997]
- 5.4 (isoelectric focusing); Lactuca sativa [Rockholm 1996]
- Spinacia oleracea recombinant N-terminally truncated enzyme mutant, isoelectric focusing 4.79 Spinacia oleracea recombinant wild-type enzyme, isoelectric focusing 4.83 Spinacia oleracea recombinant N-terminal domain, isoelectric focusing 5.04 Spinacia oleracea recombinant mix of N-terminal and C-terminal domain, isoelectric focusing 5.24 Spinacia oleracea recombinant C-terminally truncated enzyme mutant, isoelectric focusing 5.36; Spinacia oleracea [Hallin 2016]

pH stability:
- 6.5 (no activity above pH 6.5); Spinacia oleracea [Grouneva 2006]
- an increase of the hydrodynamic radius of wild-type VDE is observed when pH is lowered toward the pH required for activity, consistent with a pH-dependent oligomerization; Spinacia oleracea [Hallin 2016]

Thermal stability:
- 33 °C (apparent melting temperature for the VDE reduced by DTT); Spinacia oleracea [Hallin 2015]
- 48 °C (apparent melting temperature for the non-reduced VDE); Spinacia oleracea [Hallin 2015]

Cloning:
- a full-length violaxanthin de-epoxidase and deletion mutants of the N- and C-terminal regions are expressed in Escherichia coli and Nicotiana tabacum L. cv. Xanthi. High expression of the enzyme in Escherichia coli is achieved after adding the argU gene that encodes the Escherichia coli arginine AGA tRNA. The specific activity of the violaxanthin de-epoxidase expressed in Escherichia coli is low, possibly due to incorrect folding. The transformed tobacco exhibits a 13fold to 19fold increase in VDE specific activity, indicating correct protein folding; Arabidopsis thaliana [Hieber 2002]
- DNA and amino acid sequence determination and analysis, phylogenetic analysis, transiently expression of GFP-tagged enzyme in cucumber protoplasts, anti-sense expression of CsVDE in Arabidopsis thaliana leading to silencing of the single copy Arabidopsis thaliana gene, quantitative real-time PCR expression analysis; Cucumis sativus [Li 2013]
- expressed in Escherichia coli Origami B cells; Arabidopsis thaliana [Saga 2010]
- expressed in Lycopersicom esculentum; Solanum lycopersicum [Han 2009]
- expressed in Nicotiana tabacum; Arabidopsis thaliana [Yamamoto 2006]
- expressed in Nicotiana tabacum NC89; Solanum lycopersicum [Gao 2010]
- expression in Escherichia coli; Spinacia oleracea, Phyllostachys edulis [Emanuelsson 2003, Gao 2013]
- gene AhVDE, DNA and amino acid sequence determination and analysis, sequence comparisons, recombinant expression in Nicotiana tabacum, coexpression with anti-sense tobacco RNAi-NtVDE, semiquantitative and quantitative RT-PCR expression analysis; Arachis hypogaea [Yang 2015]
- gene VDE1, recombinant expression of wild-type and mutant enzymes in Escherichia coli strain BL21(DE3) in inclusion bodies; Spinacia oleracea [Hallin 2015]
- gene VDE1, recombinant expression of wild-type and truncated mutants in Escherichia coli strain BL21(DE3) in inclusion bodies; Spinacia oleracea [Hallin 2016]
- gene ZmVDE1, gene association analysis of of 155 inbred lines, and nucleotide diversity analysis, phylogenetic tree, modeling; Zea mays subsp. parviglumis [Xu 2016]
- gene ZmVDE1, gene association analysis of of 155 inbred lines, and nucleotide diversity analysis, phylogenetic tree, modeling, determination of full-length sequence including the promoter, 5'-UTR, exons, 3'-UTR and most of the introns from 89 inbred lines; Zea mays subsp. mays [Xu 2016]
- recombinant overexpression of tagged wild-type and mutant enzymes in Escherichia coli strain Origami B; Arabidopsis thaliana [Simionato 2015]
- the CsVDE promoter is green tissue-specific, recombinant expression in Arabidopsis thaliana ecotype Col-0 via transformation by Agrobacterium tumefaciens strain EHA 105, the GUS signal is mainly localized to the cotyledons and the upper part of the primary roots of etiolated seedlings, a 334 bp fragment is sufficient to drive the expression of GUS to the same extent as the longest 1983 bp one in green tissue-specific manner, quantitative expression analysis. The CsVDE promoter contains multiple elements in the regulation of gene expression; Cucumis sativus [Li 2015]

Purification:
- in presence of Tween 20. The enzyme has more than one disulfide bond and takes multiple forms depending on the extent of the reduction; Spinacia oleracea [Kuwabara 1999]
- native enzyme partially by preparation of thylakoid membranes, further purifications of the VDE by, i.e. anion exchange chromatography and gel filtration, lead to a significant loss of VDE activity; Mantoniella squamata [Schaller 2012]
- nickel affinity column chromatography; Arabidopsis thaliana [Saga 2010]
- recombinant enzyme from Escherichia coli strain BL21(DE3) solubilized from inclusion bodies; Spinacia oleracea [Hallin 2016]
- recombinant tagged wild-type and mutant enzymes from Escherichia coli strain Origami B by affinity chromatography; Arabidopsis thaliana [Simionato 2015]
- recombinant wild-type and mutant enzymes from Escherichia coli strain BL21(DE3) solubilized from inclusion bodies; Spinacia oleracea [Hallin 2015]
- TALON metal affinity resin column chromatography; Arabidopsis thaliana [Chen 2012]

Renaturation:
- recombinant enzyme from Escherichia coli strain BL21(DE3) inclusion bodies by solibilization with 8 M urea, 60 mM Tris-HCl, pH 8.0, 60 mM NaCl, and 0.6 mM EDTA, followed by dialysis and ultracentrifugation; Spinacia oleracea [Hallin 2016]
- recombinant wild-type and mutant enzymes from Escherichia coli strain BL21(DE3) inclusion bodies by solibilization with 8 M urea, 60 mM Tris-HCl, pH 8.0, 60 mM NaCl, and 0.6 mM EDTA, followed by dialysis and ultracentrifugation; Spinacia oleracea [Hallin 2015]

References:
[Yamamoto 1978] Yamamoto, H.Y.; Higashi, R.M. Violaxanthin de-epoxidase. Lipid composition and substrate specificity (1978), Arch. Biochem. Biophys., 190, 514-522.
[Latowski 2000] Latowski, D.; Kostecka, A.; Strzalka, K. Effect of monogalactosyldiacylglycerol and other thylakoid lipids on violaxanthin de-epoxidation in liposomes (2000), Biochem. Soc. Trans., 28, 810-812.
[Latowski 2004] Latowski, D.; Akerlund, H.E.; Strzalka, K. Violaxanthin de-epoxidase, the xanthophyll cycle enzyme, requires lipid inverted hexagonal structures for its activity (2004), Biochemistry, 43, 4417-4420.
[Kawano 2000] Kawano, M.; Kuwabara, T. pH-dependent reversible inhibition of violaxanthin de-epoxidase by pepstatin related to protonation-induced structural change of the enzyme (2000), FEBS Lett., 481, 101-104.
[Wehner 2004] Wehner, A.; Storf, S.; Jahns, P.; Schmid, V.H. De-epoxidation of violaxanthin in light-harvesting complex I proteins (2004), J. Biol. Chem., 279, 26823-26829.
[Grotz 1999] Grotz, B.; Molnar, P.; Stransky, H.; Hager, A. Substrate specificity and functional aspects of violaxanthin-de-epoxidase, an enzyme of the xanthophyll cycle (1999), J. Plant Physiol., 154, 437-446.
[Arvidsson 1996] Arvidsson, P.O.; Eva Bratt, C.; Carlsson, M.; Aakerlund, H.E. Purification and identification of the violaxanthin deepoxidase as a 43 kDa protein (1996), Photosynth. Res., 49, 119-129.
[Emanuelsson 2003] Emanuelsson, A.; Eskling, M.; Akerlund, H.E. Chemical and mutational modification of histidines in violaxanthin de-epoxidase from Spinacia oleracea (2003), Physiol. Plant., 119, 97-104.
[Gisselsson 2004] Gisselsson, A.; Szilagyi, A.; Akerlund, H.E. Role of histidines in the binding of violaxanthin de-epoxidase to the thylakoid membrane as studied by site-directed mutagenesis (2004), Physiol. Plant., 122, 337-343.
[Kuwabara 1999] Kuwabara, T.; Hasegawa, M.; Kawano, M.; Takaichi, S. Characterization of violaxanthin de-epoxidase purified in the presence of Tween 20: effects of dithiothreitol and pepstatin A (1999), Plant Cell Physiol., 40, 1119-1126.
[Rockholm 1996] Rockholm, D.C.; Yamamoto, H.Y. Violaxanthin de-epoxidase (1996), Plant Physiol., 110, 697-703.
[Bugos 1999] Bugos, R.C.; Chang, S.H.; Yamamoto, H.Y. Developmental expression of violaxanthin de-epoxidase in leaves of tobacco growing under high and low light (1999), Plant Physiol., 121, 207-214.
[Havir 1997] Havir, E.A.; Tausta, S.L.; Peterson, R.B. Purification and properties of violaxanthin de-epoxidase from spinach (1997), Plant Sci., 123, 57-66.
[Hager 1994] Hager, A.; Holocher, K. Localization of the xanthophyll-cycle enzyme violaxanthin de-epoxidase within the thylakoid lumen and abolition of its mobility by a (light-dependent) pH decrease (1994), Planta, 192, 581-589.
[Jahns 1999] Jahns, P.; Heyde, S. Dicyclohexylcarbodiimide alters the pH dependence of violaxanthin de-epoxidation (1999), Planta, 207, 393-400.
[Frommolt 2001] Frommolt, R.; Goss, R.; Wilhelm, C. The de-epoxidase and epoxidase reactions of Mantoniella squamata (Prasinophyceae) exhibit different substrate-specific reaction kinetics compared to spinach (2001), Planta, 213, 446-456.
[Hieber 2002] Hieber, A.D.; Bugos, R.C.; Verhoeven, A.S.; Yamamoto, H.Y. Overexpression of violaxanthin de-epoxidase: properties of C-terminal deletions on activity and pH-dependent lipid binding (2002), Planta, 214, 476-483.
[Goss 2003] Goss, R. Substrate specificity of the violaxanthin de-epoxidase of the primitive green alga Mantoniella squamata (Prasinophyceae) (2003), Planta, 217, 801-812.
[Goss 2005] Goss, R.; Lohr, M.; Latowski, D.; Grzyb, J.; Vieler, A.; Wilhelm, C.; Strzalka, K. Role of hexagonal structure-forming lipids in diadinoxanthin and violaxanthin solubilization and de-epoxidation (2005), Biochemistry, 44, 4028-4036.
[Latowski 2005] Latowski, D.; Kruk, J.; Strzaska, K. Inhibition of zeaxanthin epoxidase activity by cadmium ions in higher plants (2005), J. Inorg. Biochem., 99, 2081-2087.
[Grouneva 2006] Grouneva, I.; Jakob, T.; Wilhelm, C.; Goss, R. Influence of ascorbate and pH on the activity of the diatom xanthophyll cycle-enzyme diadinoxanthin de-epoxidase (2006), Physiol. Plant., 126, 205-211.
[Yamamoto 2006] Yamamoto, H.Y. Functional roles of the major chloroplast lipids in the violaxanthin cycle (2006), Planta, 224, 719-724.
[Vieler 2008] Vieler, A.; Scheidt, H.A.; Schmidt, P.; Montag, C.; Nowoisky, J.F.; Lohr, M.; Wilhelm, C.; Huster, D.; Goss, R. The influence of phase transitions in phosphatidylethanolamine models on the activity of violaxanthin de-epoxidase (2008), Biochim. Biophys. Acta, 1778, 1027-1034.
[Latwoski 2007] Latwoski, D.; Goss, R.; Grzyb, J.; Akerlund, H.; Burda, K.; Kruk, J.; Strzalka, K. De-epoxidases of xanthophyll cycles require non-bilayer lipids for their activity (2007), Biologija (Vilnius), 53, 16-20.
[Han 2009] Han, H.; Gao, S.; Li, B.; Dong, X.C.; Feng, H.L.; Meng, Q.W. Overexpression of violaxanthin de-epoxidase gene alleviates photoinhibition of PSII and PSI in tomato during high light and chilling stress (2009), J. Plant Physiol., 167, 176-183.
[Goss 2008] Goss, R.; Opitz, C.; Lepetit, B.; Wilhelm, C. The synthesis of NPQ-effective zeaxanthin depends on the presence of a transmembrane proton gradient and a slightly basic stromal side of the thylakoid membrane (2008), Planta, 228, 999-1009.
[Vaz 2009] Vaz, J.; Sharma, P. Photoinhibition and photosynthetic acclimation of rice (Oryza sativa L. cv Jyothi) plants grown under different light intensities and photoinhibited under field conditions (2009), Indian J. Biochem. Biophys., 46, 253-260.
[Saga 2010] Saga, G.; Giorgetti, A.; Fufezan, C.; Giacometti, G.M.; Bassi, R.; Morosinotto, T. Mutation analysis of violaxanthin de-epoxidase identifies substrate-binding sites and residues involved in catalysis (2010), J. Biol. Chem., 285, 23763-23770.
[Gao 2010] Gao, S.; Han, H.; Feng, H.L.; Zhao, S.J.; Meng, Q.W. Overexpression and suppression of violaxanthin de-epoxidase affects the sensitivity of photosystem II photoinhibition to high light and chilling stress in transgenic tobacco (2010), J. Integr. Plant Biol., 52, 332-339.
[Latowski 2012] Latowski, D.; Goss, R.; Bojko, M.; Strzałka, K. Violaxanthin and diadinoxanthin de-epoxidation in various model lipid systems (2012), Acta Biochim. Pol., 59, 101-103.
[Schaller 2012] Schaller, S.; Latowski, D.; Jemiola-Rzeminska, M.; Quaas, T.; Wilhelm, C.; Strzalka, K.; Goss, R. The investigation of violaxanthin de-epoxidation in the primitive green alga Mantoniella squamata (Prasinophyceae) indicates mechanistic differences in xanthophyll conversion to higher plants (2012), Phycologia, 51, 359-370.
[Fufezan 2012] Fufezan, C.; Simionato, D.; Morosinotto, T. Identification of key residues for pH dependent activation of violaxanthin de-epoxidase from Arabidopsis thaliana (2012), PLoS ONE, 7, e35669.
[Li 2013] Li, X.; Zhao, W.; Sun, X.; Huang, H.; Kong, L.; Niu, D.; Sui, X.; Zhang, Z. Molecular cloning and characterization of violaxanthin de-epoxidase (CsVDE) in cucumber (2013), PLoS ONE, 8, e64383.
[Chen 2012] Chen, Z.; Gallie, D.R. Violaxanthin de-epoxidase is rate-limiting for non-photochemical quenching under subsaturating light or during chilling in Arabidopsis (2012), Plant Physiol. Biochem., 58, 66-82.
[Chen 2014] Chen, Z.; Jolley, B.; Caldwell, C.; Gallie, D.R. Eukaryotic translation initiation factor eIFiso4G is required to regulate violaxanthin de-epoxidase expression in Arabidopsis (2014), J. Biol. Chem., 289, 13926-13936.
[Gao 2013] Gao, Z.; Liu, Q.; Zheng, B.; Chen, Y. Molecular characterization and primary functional analysis of PeVDE, a violaxanthin de-epoxidase gene from bamboo (Phyllostachys edulis) (2013), Plant Cell Rep., 32, 1381-1391.
[Simionato 2015] Simionato, D.; Basso, S.; Zaffagnini, M.; Lana, T.; Marzotto, F.; Trost, P.; Morosinotto, T. Protein redox regulation in the thylakoid lumen the importance of disulfide bonds for violaxanthin de-epoxidase (2015), FEBS Lett., 589, 919-923 .
[Xu 2016] Xu, J.; Li, Z.; Yang, H.; Yang, X.; Chen, C.; Li, H. Genetic diversity and molecular evolution of a violaxanthin de-epoxidase gene in maize (2016), Front. Genet., 7, 131 .
[Li 2015] Li, X.; Sui, X.; Zhao, W.; Huang, H.; Chen, Y.; Zhang, Z. Characterization of cucumber violaxanthin de-epoxidase gene promoter in Arabidopsis (2015), J. Biosci. Bioeng., 119, 470-477 .
[Hallin 2015] Hallin, E.I.; Guo, K.; Akerlund, H.E. Violaxanthin de-epoxidase disulphides and their role in activity and thermal stability (2015), Photosynth. Res., 124, 191-198 .
[Hallin 2016] Hallin, E.I.; Guo, K.; Akerlund, H.E. Functional and structural characterization of domain truncated violaxanthin de-epoxidase (2016), Physiol. Plant., 157, 414-421 .
[Yang 2015] Yang, S.; Meng, D.Y.; Hou, L.L.; Li, Y.; Guo, F.; Meng, J.J.; Wan, S.B.; Li, X.G. Peanut violaxanthin de-epoxidase alleviates the sensitivity of PSII photoinhibition to heat and high irradiance stress in transgenic tobacco (2015), Plant Cell Rep., 34, 1417-1428 .